# flunarizine
Type: synthetic organic, approved drug

Targets:
- Cav3.1 [CACNA1G] (channel blocker, antagonist; pIC50 6.3; human; PMID 11784784)
- Cav3.2 [CACNA1H] (channel blocker, antagonist; pIC50 5.4; human; PMID 11784784)
- Cav3.3 [CACNA1I] (channel blocker, antagonist; pIC50 6.1; human; PMID 11784784)
- D2 receptor [Drd2] (antagonist; pKi 6.9-8.4; rat; PMID 7503767, 1833208)